Benzo[a]pyrene-trans-11,12-dihydrodiol
KEGG compound C18285

Properties:
  Formula: C20H14O2
  Exact mass: 286.0994
  Mol weight: 286.32

Reactions:
  Benzo[a]pyrene-11,12-epoxide + H2O <=> Benzo[a]pyrene-trans-11,12-dihydrodiol (R09211, EC 3.3.2.-)
  Benzo[a]pyrene-trans-11,12-dihydrodiol <=> 11,12-Dihydroxybenzo[a]pyrene (R09212, EC 1.3.-.-)

Pathways:
  Polycyclic aromatic hydrocarbon degradation (map00624)
  Microbial metabolism in diverse environments (map01120)

Cross-references:
  CAS: 60657-27-4
  PubChem: 103061467
